Regulation of the pathway for bile acid biosynthesis of both analyzed datasets
Analyzing the regulation of metabolic pathways in human breast cancer. Gunnar Schramm, et al. BMC Med Genomics. 2010;3:39-39. PMC2945993, F3

Regulation of the pathway for bile acid biosynthesis of both analyzed datasets. Red frame indicates up-regulation in at least one dataset, green frame down-regulation in at least one dataset, yellow frame up-regulation in the two respective datasets, and grey frame down-regulation in the two datasets, respectively, and grey frame no differential regulation in both datasets. The map was taken from KEGG []. The lower part of this pathway was mainly down-regulated to prevent degradation of steroids into bile acids, whereas the upper part was mainly up-regulated to support steroid metabolism.
